A lipid-related gene of Macaca mulatta (LIPID MAPS Proteome Database).

Together, these records describe DGKI, diacylglycerol kinase, iota (Macaca mulatta).